MNXR172358: meprin A

Reaction: Ser-Pro-Npa-Arg + 2ABz-Arg-Gly-Pro-Phe = 2ABz-Arg-Gly-Pro-Phe-Ser-Pro-Npa-Arg + H2O
Not balanced or not checked.
Compounds:
- Ser-Pro-Npa-Arg (MNXM1099798; sabiorkM:30305)
- 2ABz-Arg-Gly-Pro-Phe (MNXM1099836; sabiorkM:30344)
- 2ABz-Arg-Gly-Pro-Phe-Ser-Pro-Npa-Arg (MNXM1099837; sabiorkM:30345)
- H2O (WATER; mnx:WATER), H2O, charge 0, SMILES [H]O[H]
EC numbers: 3.4.24.18 (meprin A)

The same reaction in each source database:
- SABIO-RK 14500: H2O + 2ABz-Arg-Gly-Pro-Phe-Ser-Pro-Npa-Arg = Ser-Pro-Npa-Arg + 2ABz-Arg-Gly-Pro-Phe
